GPKOW
Type: protein
Organism: Homo sapiens
Identifier: Q92917
Protein name: G-patch domain and KOW motifs-containing protein

Curated causal relations that act on it:
PRKACA (cAMP-dependent protein kinase catalytic subunit alpha) up-regulates the activity of GPKOW by phosphorylation at Ser27 (SFGFTRTsARRRLAD), Thr316 (GTASSRKtLWNQELY).
  Evidence (PMID 21880142; in vitro): PKA phosphorylates GPKOW at S27 and T316 in vitro. GPKOWs ability to bind RNA is sensitive to mutations of its PKA phosphorylation sites.

PRKACB (cAMP-dependent protein kinase catalytic subunit beta) up-regulates the activity of GPKOW by phosphorylation at Thr316 (GTASSRKtLWNQELY), Ser27 (SFGFTRTsARRRLAD).
  Evidence (PMID 21880142): Using yeast two-hybrid screening with the PKA Cβ2 subunit as bait we identified GPKOW, also known as MOS2 homolog or T54 protein, as an interaction partner for Cβ2.PKA phosphorylates GPKOW at S27 and T316 in vitro. GPKOWs ability to bind RNA is sensitive to mutations of its PKA phosphorylation sites.
  Evidence (PMID 21880142): Using yeast two-hybrid screening with the PKA Cβ2 subunit as bait we identified GPKOW, also known as MOS2 homolog or T54 protein, as an interaction partner for Cβ2. PKA phosphorylates GPKOW at S27 and T316 in vitro. GPKOWs ability to bind RNA is sensitive to mutations of its PKA phosphorylation sites.